Caption: Developmental signaling factors for adult heart regeneration. Manipulation of thyroid hormone signaling, substrate availability and utilization, and oxygen levels (hypoxia) influence cardiomyocyte proliferation and heart regeneration by mainly targeting cellular metabolism. Attenuation of oxidative metabolism leads to a reduction in reactive oxygen species and subsequent oxidative DNA damage, one of the main mechanisms in postnatal cell cycle arrest. Reactivation of the active form of YAP (Hippo pathway) reprograms chromatin acessibility to enhance cell cycle regulators, while blunting Meis1 or alteration in miRNAs levels can directly upregulate cell cycle genes or downregulate cell cycle inhibitors and cardiomyocyte proliferation. Reintroduction of Lamin B2 enhances nuclear division decreasing ploidy levels, a known contributor in postnatal cell cycle arrest.
Paper: Aging in reverse: Reactivating developmental signaling for cardiomyocyte proliferation. Vagner Oliveira Carvalho Rigaud, et al. J Mol Cell Cardiol. ;154:1-5. PMC8068607, F2
Pathway figure: Aging in reverse: Reactivating developmental signaling for cardiomyocyte proliferation
